SLC25A52 (Homo sapiens): relations recorded in Comparative Toxicogenomics Database

SLC25A52 is affected by atrazine [PMID 22378314]; cadmium atom [PMID 35301059]; trichostatin A [PMID 24935251]; urethane [PMID 28818685].